Compound: N-Acetyl-alpha-D-hexosamine 1-phosphate
KEGG compound C18055

Properties:
* Formula: C8H16NO9P
* Exact mass: 301.0563
* Mol weight: 301.19

Reactions:
* ATP + N-Acetyl-D-hexosamine <=> ADP + N-Acetyl-alpha-D-hexosamine 1-phosphate (R08962, EC 2.7.1.162)

Comment:
* Generic compound in reaction hierarchy

Cross-references:
* PubChem: 96024275
* PDB-CCD: GN1[PDBj] NG1[PDBj]
* NIKKAJI: J442.512J
